Organism: Paracoccidioides lutzii
EC: 3.4.11.9
Specific function: Catalyzes the removal of a penultimate prolyl residue from the N-termini of peptides.
Domains: AMP_N (PF05195), Peptidase_M24 (PF00557)

Associated metabolites:
Prolyl; Tripeptide

Gene Ontology:
Molecular function: manganese ion binding; metalloaminopeptidase activity

References:
PMID 22046142

Protein: Probable Xaa-Pro aminopeptidase PAAG_05466 (gene (REFSEQ) XAA-PRO DIPEPTIDASE, UniProt C1H3X3, HMDBP14093); also called Aminoacylproline aminopeptidase, Prolidase